Hydrocephalus due to congenital stenosis of aqueduct of Sylvius
KEGG disease H02458
Also called: X-linked hydrocephalus
Category: Congenital malformation

Hydrocephalus due to congenital stenosis of aqueduct of Sylvius (HSAS) is a rare X-linked disease characterized by severe hydrocephaly. HSAS is the most common of the inherited form of hydrocephalus. It is caused by mutations in the L1 cell adhesion molecule (L1CAM) gene.

Genes:
L1CAM (L1 cell adhesion molecule)

Pathways:
IGSF CAM signaling (hsa04517)

Networks:
IgSF CAM signaling (nt06546)

Parent group:
L1 syndrome
Congenital hydrocephalus

Classification:
Human diseases in ICD-11 classification > 20 Developmental anomalies > Structural developmental anomalies primarily affecting one body system > Structural developmental anomalies of the nervous system > LA04  Congenital hydrocephalus
Pathway-based classification of diseases > Cellular processes > nt06546  IgSF CAM signaling

Cross-references:
ICD-11: LA04
MeSH: D006849
OMIM: 307000

References:
Habib Z. Neonatal X-linked hydrocephalus. Findings in two affected brothers. Hereditas 91:79-82 (1979) PMID:500393
Xie B et al. Two novel pathogenic variants of L1CAM gene in two fetuses with isolated Xlinked hydrocephaly: A case report. Mol Med Rep 18:5760-5764 (2018) doi:10.3892/mmr.2018.9583
